Relations of Homo sapiens ARAP3 in Comparative Toxicogenomics Database, through Pathway Commons
Gene-to-gene relations here were derived automatically, often by joining two papers through a shared chemical. They need not mean that one gene acts on the other.

ARAP3 has its expression controlled by NOG [PMID 27188386].
ARAP3 is affected by (-)-epigallocatechin 3-gallate [PMID 22079256]; 17beta-estradiol [PMID 17404688]; CGP 52608 [PMID 28238834]; FR900359 [PMID 37730182]; Lactic Acid [PMID 30851411]; S-(1,2-dichlorovinyl)-L-cysteine [PMID 35811015]; acrylamide [PMID 32763439]; aflatoxin B1 [PMID 21641981]; all-trans-retinoic acid [PMID 21934132]; aristolochic acid A [PMID 33212167]; belinostat [PMID 27188386]; benzo[a]pyrene [PMID 21871943]; butan-1-ol [PMID 29432896]; cisplatin [PMID 27594783]; copper(II) sulfate [PMID 19549813]; dorsomorphin [PMID 27188386]; doxorubicin [PMID 29803840]; fonofos [PMID 22847954]; isobutanol [PMID 29432896]; lipopolysaccharide [PMID 35811015]; ozone [PMID 35430440]; parathion [PMID 22847954]; potassium chromate [PMID 22079256]; progesterone [PMID 17404688]; silicon dioxide [PMID 25895662].
ARAP3 is affected by sodium arsenite [PMID 28589171]; terbufos [PMID 22847954]; thimerosal [PMID 27188386]; valproic acid [PMID 23179753, 26272509, 27188386]; vorinostat [PMID 27188386].
ARAP3 is in a complex with RORA.